Innate immune responses by rabies virus
Regulation of innate immune responses by rabies virus. Haili Zhang, et al. Animal Model Exp Med. 2022 Oct;5(5):418-429. PMC9610147, F1

The various interactions between RABV (rabies virus) proteins and interferon signaling pathway. The IFN (interferon) signaling pathway is activated by RABV infection, whereas RABV utilizes its own proteins to suppress the IFN signaling pathway by interacting with key factors in IFN pathways. RABV P interacts directly with tyrosine‐phosphorylated STAT (pY‐STAT) to inhibit the expression of ISGs (interferon‐stimulated genes) by affecting its localization and reducing its ability to bind to ISG promoters. P protein is also able to interact directly with TBK‐1 (TANK‐binding kinase‐1) in a dose‐dependent manner, inhibiting phosphorylation of the IRF3 (interferon regulatory factor 3). Moreover, the interaction between P and PML (promyelocytic leukemia) alters PML protein localization and the structure of PML‐NBs (nuclear bodies), thereby regulating IFN‐induced apoptosis. The encapsulation of RABV RNA by N protein protects viral RNA from being recognized by RIG‐I (retinoic acid–inducible gene I), which subsequently prevents RIG‐I‐mediated activation of the downstream IRF‐3 pathway

Possible Homo sapiens genes, matched automatically to the figure's text: IRF2, IRF7, IRF3, TBK1, PML, TYK2, IRF9, STAT2, STAT1, IRF1
